MRPS10 (mitochondrial ribosomal protein S10)
Signalling relations curated in SPIKE. Organism: Homo sapiens.

- Interacts with: PHLDA3 (Y2H) [PMID 17145710, 17353931]